RRP1B (ribosomal RNA processing 1 homolog B (S. cerevisiae))
Signalling relations curated in SPIKE. Organism: Homo sapiens.

Upstream: MYC activates (+) RRP1B by transcription regulation. MYC putative target genes [Zeller 2006, PMID 17093053]
Interacts with: PINX1 (IP) [PMID 17353931]; SMNDC1 (Y2H) [PMID 17145710, 17353931]; LSM1 (Y2H) [PMID 15231747, 17145710]; ATP6V0D1 (IP) [PMID 16713569]